Oxy-inflammation mechanism, Nrf2 and NFKB signaling pathway and regulation of the NLRP3 inflammasome
Effect of Moringa oleifera on inflammatory diseases: an umbrella review of 26 systematic reviews. Thiala Soares Josino da Silva Parente, et al. Front Pharmacol. 2025;16(NA). PMC12127422, F9

Oxy-inflammation mechanism, Nrf2 and NF-κB signaling pathway and regulation of the NLRP3 inflammasome. Moringa oleifera is an inhibitor of IL-1β production mediated by the NLRP3 inflammasome, acting on more than one element of the pathways involved (inhibition of IκBα phosphorylation and degradation; inhibition of translocation of the NF-κB complex to the nucleus, inhibition of NF-κB expression) and an upregulator of Nrf2 signaling. Nrf2 negatively regulates the NLRP3 inflammasome. ASC, apoptosis-associated Speck-like protein; ARE, antioxidant response elements; CAT, catalase; GSH, glutathione; GST, glutathione transferase; IKK, IκB kinase complex; IκBα, NF-κB inhibitor; IL-10, interleukin 10; IL-6, interleukin 6; IL-12, interleukin 12; COX-2, cyclooxygenase 2; IL-1β, interleukin 1β; IL-18, interleukin 18; Keap1, Kelch-like ECH-associated protein; MDA, malondialdehyde; NF-κB, nuclear factor- κB; NLRP3, NLR (nucleotide-binding leucine-rich repeat receptor) family pyrin domain containing 3; Nrf2, NF-E2 p45-related factor 2; ROS, reactive oxygen species; sMaf, small Maf proteins; SOD, superoxide dismutase; TNF-α, tumor necrosis factor alpha; TLRs, toll-like receptors. Elaborated using an online platform for creating scientific illustrations (BioRinder)

Text mining of the figure suggests these Homo sapiens genes: KEAP1, NLRP3, CAT, MT-CO2, IL10, BAX, BCL2
